phorbolol myristate acetate
Homo sapiens, Comparative Toxicogenomics Database, MeSH C016658

Phorbolol myristate acetate results in increased phosphorylation of protein:
- CASR (PMID 17376781)

Phorbolol myristate acetate results in increased activity of protein:
- HSF1 (PMID 34170685)

Phorbolol myristate acetate results in increased expression of mRNA:
- PTGS2 (PMID 19931518)

Interactions in context:
- calyculin A promotes the reaction [phorbolol myristate acetate results in increased phosphorylation of CASR protein] (PMID 17376781)
- 3-caffeoyl-4-dicaffeoylquinic acid inhibits the reaction [phorbolol myristate acetate results in increased expression of PTGS2 mRNA] (PMID 19931518)
